PD-1/PD-L1 Pathway: A Therapeutic Target in CD30+ Large Cell Lymphomas
PD-1/PD-L1 Pathway: A Therapeutic Target in CD30+ Large Cell Lymphomas. Wei Xie, et al. Biomedicines. 2022 Jul;10(7):1587. PMC9313053, F1

The PD-1/PD-L1 pathway in tumor cells, tumor-associated macrophages (TAMs), and T-cells in tumor microenvironment. PD-L1 expression in tumor cells is upregulated by: (1) chromosome locus 9p24.1 alterations (polysomy, copy gain, amplification, translocation, etc.); (2) activation of JAK/STAT pathway due to chromosome locus 9p24.1 alterations, kinases (such as ALK and non-ALK), JAK/STAT mutations; (3) EBV infection; (4) MEK/ERK pathway. PD-L1 on tumor cells and/or TAMs interact with PD-1 on T-cells, leading to inhibition of T-cell receptor (TCR) signaling pathway and subsequent T-cell “exhaustion”. Blockade of the PD-1/PD-L1 pathway can release T-cells from the inhibitory effects by tumor cells and/or TAMs and re-establish the T-cell-mediated antitumor immune response.
